BioModels BIOMD0000000500: Begitt2014 - STAT1 cooperative DNA binding - single GAS polymer model

Organism: Mus musculus
Publication: PMID 24413774
Annotated as: GO:0060333

Begitt2014 - STAT1 cooperative DNA binding - single GAS polymer model
The importance of STAT1-cooperative DNA binding in type 1 and type 2 interferon signalling has been studies using experimental and modelling approaches. The authors have developed two ODE models to describe STAT1 binding to short promoter regions of DNA, namely "single GAS polymer model" and "double GAS polymer model" considering binding to single or double GAS sites, respectively. The length of DNA in the single GAS model was three sites and four sites in double GAS model. This model correspond to the "single GAS polymer model".
This model is described in the article:
STAT1-cooperative DNA binding distinguishes type 1 from type 2 interferon signaling.
Begitt A, Droescher M, Meyer T, Schmid CD, Baker M, Antunes F, Owen MR, Naumann R, Decker T, Vinkemeier U
Nat Immunol. 2014 Feb;15(2):168-76.
Abstract:
STAT1 is an indispensable component of a heterotrimer (ISGF3) and a STAT1 homodimer (GAF) that function as transcription regulators in type 1 and type 2 interferon signaling, respectively. To investigate the importance of STAT1-cooperative DNA binding, we generated gene-targeted mice expressing cooperativity-deficient STAT1 with alanine substituted for Phe77. Neither ISGF3 nor GAF bound DNA cooperatively in the STAT1F77A mouse strain, but type 1 and type 2 interferon responses were affected differently. Type 2 interferon-mediated transcription and antibacterial immunity essentially disappeared owing to defective promoter recruitment of GAF. In contrast, STAT1 recruitment to ISGF3 binding sites and type 1 interferon-dependent responses, including antiviral protection, remained intact. We conclude that STAT1 cooperativity is essential for its biological activity and underlies the cellular responses to type 2, but not type 1 interferon.

Compartments: default (size 1) GO:0005623; nucleus (size 1) GO:0005634

Species
- S1: in nucleus; initial 1e-10; UniProt P42225 Stat1
- DNA_000: in nucleus; initial 1e-10
- DNA_100: in nucleus; initial 0
- DNA_010: in nucleus; initial 0
- DNA_001: in nucleus; initial 0
- DNA_110: in nucleus; initial 0
- DNA_101: in nucleus; initial 0
- DNA_011: in nucleus; initial 0
- DNA_111: in nucleus; initial 0
- DNA_1B10: in nucleus; initial 0
- DNA_01B1: in nucleus; initial 0
- DNA_1B11: in nucleus; initial 0
- DNA_11B1: in nucleus; initial 0
- DNA_1B1B1: in nucleus; initial 0

Reactions
1. DNA1: DNA_000 + S1 <=> DNA_100
   modifiers: DNA_000, DNA_100, S1
   rate = nucleus * function_4_DNA1(DNA_000, DNA_100, Koff_NG1, Kon_NG1, S1, nucleus)
2. DNA2: DNA_000 + S1 <=> DNA_010
   modifiers: DNA_000, DNA_010, S1
   rate = nucleus * function_4_DNA2(DNA_000, DNA_010, Koff_G1, Kon_G1, S1, nucleus)
3. DNA3: DNA_000 + S1 <=> DNA_001
   modifiers: DNA_000, DNA_001, S1
   rate = nucleus * function_4_DNA3(DNA_000, DNA_001, Koff_NG1, Kon_NG1, S1, nucleus)
4. DNA4: DNA_100 + S1 <=> DNA_110
   modifiers: DNA_100, DNA_110, S1
   rate = nucleus * function_4_DNA4(DNA_100, DNA_110, Koff_G1, Kon_G1, S1, nucleus)
5. DNA5: DNA_100 + S1 <=> DNA_101
   modifiers: DNA_100, DNA_101, S1
   rate = nucleus * function_4_DNA5(DNA_100, DNA_101, Koff_NG1, Kon_NG1, S1, nucleus)
6. DNA6: DNA_010 + S1 <=> DNA_110
   modifiers: DNA_010, DNA_110, S1
   rate = nucleus * function_4_DNA6(DNA_010, DNA_110, Koff_NG1, Kon_NG1, S1, nucleus)
7. DNA7: DNA_010 + S1 <=> DNA_011
   modifiers: DNA_010, DNA_011, S1
   rate = nucleus * function_4_DNA7(DNA_010, DNA_011, Koff_NG1, Kon_NG1, S1, nucleus)
8. DNA8: DNA_001 + S1 <=> DNA_101
   modifiers: DNA_001, DNA_101, S1
   rate = nucleus * function_4_DNA8(DNA_001, DNA_101, Koff_NG1, Kon_NG1, S1, nucleus)
9. DNA9: DNA_001 + S1 <=> DNA_011
   modifiers: DNA_001, DNA_011, S1
   rate = nucleus * function_4_DNA9(DNA_001, DNA_011, Koff_G1, Kon_G1, S1, nucleus)
10. DNA10: DNA_110 + S1 <=> DNA_111
   modifiers: DNA_110, DNA_111, S1
   rate = nucleus * function_4_DNA10(DNA_110, DNA_111, Koff_NG1, Kon_NG1, S1, nucleus)
11. DNA11: DNA_101 + S1 <=> DNA_111
   modifiers: DNA_101, DNA_111, S1
   rate = nucleus * function_4_DNA11(DNA_101, DNA_111, Koff_G1, Kon_G1, S1, nucleus)
12. DNA12: DNA_011 + S1 <=> DNA_111
   modifiers: DNA_011, DNA_111, S1
   rate = nucleus * function_4_DNA12(DNA_011, DNA_111, Koff_NG1, Kon_NG1, S1, nucleus)
13. DNA49: DNA_110 <=> DNA_1B10
   modifiers: DNA_110, DNA_1B10
   rate = nucleus * function_4_DNA49(DNA_110, DNA_1B10, Koff_P1, Kon_P1, nucleus)
14. DNA50: DNA_011 <=> DNA_01B1
   modifiers: DNA_011, DNA_01B1
   rate = nucleus * function_4_DNA50(DNA_011, DNA_01B1, Koff_P1, Kon_P1, nucleus)
15. DNA51: DNA_111 <=> DNA_11B1
   modifiers: DNA_111, DNA_11B1
   rate = nucleus * function_4_DNA51(DNA_111, DNA_11B1, Koff_P1, Kon_P1, nucleus)
16. DNA52: DNA_111 <=> DNA_1B11
   modifiers: DNA_111, DNA_1B11
   rate = nucleus * function_4_DNA52(DNA_111, DNA_1B11, Koff_P1, Kon_P1, nucleus)
17. DNA53: DNA_11B1 <=> DNA_1B1B1
   modifiers: DNA_11B1, DNA_1B1B1
   rate = nucleus * function_4_DNA53(DNA_11B1, DNA_1B1B1, Koff_P1, Kon_P1, nucleus)
18. DNA54: DNA_1B11 <=> DNA_1B1B1
   modifiers: DNA_1B11, DNA_1B1B1
   rate = nucleus * function_4_DNA54(DNA_1B11, DNA_1B1B1, Koff_P1, Kon_P1, nucleus)

Rules and equations
- parameter_1 = DNA_010 + DNA_011 + DNA_110 + DNA_111 + DNA_01B1 + DNA_1B10 + DNA_1B11 + DNA_11B1 + DNA_1B1B1

Functions
- function_4_DNA1(DNA_000, DNA_100, Koff_NG1, Kon_NG1, S1, nucleus) = (Kon_NG1 * DNA_000 * S1 - Koff_NG1 * DNA_100) / nucleus
- function_4_DNA50(DNA_011, DNA_01B1, Koff_P1, Kon_P1, nucleus) = (Kon_P1 * DNA_011 - Koff_P1 * DNA_01B1) / nucleus
- function_4_DNA3(DNA_000, DNA_001, Koff_NG1, Kon_NG1, S1, nucleus) = (Kon_NG1 * DNA_000 * S1 - Koff_NG1 * DNA_001) / nucleus
- function_4_DNA53(DNA_11B1, DNA_1B1B1, Koff_P1, Kon_P1, nucleus) = (Kon_P1 * DNA_11B1 - Koff_P1 * DNA_1B1B1) / nucleus
- function_4_DNA54(DNA_1B11, DNA_1B1B1, Koff_P1, Kon_P1, nucleus) = (Kon_P1 * DNA_1B11 - Koff_P1 * DNA_1B1B1) / nucleus
- function_4_DNA2(DNA_000, DNA_010, Koff_G1, Kon_G1, S1, nucleus) = (Kon_G1 * DNA_000 * S1 - Koff_G1 * DNA_010) / nucleus
- function_4_DNA4(DNA_100, DNA_110, Koff_G1, Kon_G1, S1, nucleus) = (Kon_G1 * DNA_100 * S1 - Koff_G1 * DNA_110) / nucleus
- function_4_DNA51(DNA_111, DNA_11B1, Koff_P1, Kon_P1, nucleus) = (Kon_P1 * DNA_111 - Koff_P1 * DNA_11B1) / nucleus
- function_4_DNA12(DNA_011, DNA_111, Koff_NG1, Kon_NG1, S1, nucleus) = (Kon_NG1 * DNA_011 * S1 - Koff_NG1 * DNA_111) / nucleus
- function_4_DNA9(DNA_001, DNA_011, Koff_G1, Kon_G1, S1, nucleus) = (Kon_G1 * DNA_001 * S1 - Koff_G1 * DNA_011) / nucleus
- function_4_DNA52(DNA_111, DNA_1B11, Koff_P1, Kon_P1, nucleus) = (Kon_P1 * DNA_111 - Koff_P1 * DNA_1B11) / nucleus
- function_4_DNA6(DNA_010, DNA_110, Koff_NG1, Kon_NG1, S1, nucleus) = (Kon_NG1 * DNA_010 * S1 - Koff_NG1 * DNA_110) / nucleus
- function_4_DNA49(DNA_110, DNA_1B10, Koff_P1, Kon_P1, nucleus) = (Kon_P1 * DNA_110 - Koff_P1 * DNA_1B10) / nucleus
- function_4_DNA8(DNA_001, DNA_101, Koff_NG1, Kon_NG1, S1, nucleus) = (Kon_NG1 * DNA_001 * S1 - Koff_NG1 * DNA_101) / nucleus
- function_4_DNA7(DNA_010, DNA_011, Koff_NG1, Kon_NG1, S1, nucleus) = (Kon_NG1 * DNA_010 * S1 - Koff_NG1 * DNA_011) / nucleus
- function_4_DNA10(DNA_110, DNA_111, Koff_NG1, Kon_NG1, S1, nucleus) = (Kon_NG1 * DNA_110 * S1 - Koff_NG1 * DNA_111) / nucleus
- function_4_DNA11(DNA_101, DNA_111, Koff_G1, Kon_G1, S1, nucleus) = (Kon_G1 * DNA_101 * S1 - Koff_G1 * DNA_111) / nucleus
- function_4_DNA5(DNA_100, DNA_101, Koff_NG1, Kon_NG1, S1, nucleus) = (Kon_NG1 * DNA_100 * S1 - Koff_NG1 * DNA_101) / nucleus

Parameters
Kon_P1 = 60000; Koff_P1 = 100; Kon_G1 = 2e+10; Koff_G1 = 100; Kon_NG1 = 2e+10; Koff_NG1 = 20000